Polypeptide chain elongation in Mycolicibacterium gilvum (strain PYR-GCK) (Mycobacterium gilvum (strain PYR-GCK))

Class: Protein biosynthesis

Member: Elongation factor P, gene efp (Mflv_3752), UniProt A4TBX4
  Location: Cytoplasm
  Function: Involved in peptide bond synthesis. Stimulates efficient translation and peptide-bond synthesis on native or reconstituted 70S ribosomes in vitro. Probably functions indirectly by altering the affinity of the ribosome for aminoacyl-tRNA, thus increasing their reactivity as acceptors for peptidyl transferase.
  Evidence for the pathway: by sequence model
